Pathway figure: GCN2 pathway of amino–acid sensing and interaction with mTORC1
Paper: Perspective: The Potential Role of Essential Amino Acids and the Mechanistic Target of Rapamycin Complex 1 (mTORC1) Pathway in the Pathogenesis of Child Stunting. Richard D Semba, et al. Adv Nutr. 2016 Sep;7(5):853-865. PMC5015042, F2

Caption: GCN2 pathway of amino–acid sensing and interaction with mTORC1. GCN2 specifically recognizes “uncharged” tRNAs not covalently bound to cognate amino acids. With amino acid deficiency, uncharged tRNAs accumulate and bind to GCN2. GCN2 then phosphorylates (P) and inhibits eIFα2 and protein synthesis. Studies have shown that amino acid deficiency can inhibit mTORC1, either through ATF4 and Sestrin2 or independent of these 2 mediators. Inhibition of mTORC1 represses protein and lipid synthesis and promotes autophagy. ATF4, activating transcription factor 4; eIFα2, eukaryotic translation initiation factor 2α GCN2, general control non-derepressible 2; mTORC1, mechanistic target of rapamycin complex 1; tRNA, transfer RNA.
